# GLUL (glutamate-ammonia ligase)

Organism: Homo sapiens
Source: PhosphoSitePlus regulatory sites

Modified sites with a known effect (2):
- K11 acetylation: SASSHLNkGIKQVYM | function: protein degradation; molecular association, regulation; ubiquitination | protein binding: CRBN (induced) | PMID 26990986
- K14 acetylation: SHLNKGIkQVYMSLP | function: protein degradation; molecular association, regulation; ubiquitination | protein binding: CRBN (induced) | PMID 26990986

Protein type: Amino Acid Metabolism - alanine, aspartate and glutamate; Amino Acid Metabolism - arginine and proline; EC 4.1.1.15; EC 6.3.1.2; Energy Metabolism - nitrogen; Ligase
UniProt: P15104
